staphyloferrin B/achromobactin synthase
KEGG ortholog K23375
Symbol: sbnC, acsA
EC: 6.3.2.56, 6.3.2.-

## Reactions catalysed
ATP + 2-[(L-Alanin-3-ylcarbamoyl)methyl]-3-(2-aminoethylcarbamoyl)-2-hydroxypropanoate + 2-Oxoglutarate <=> AMP + Diphosphate + Staphyloferrin B (R12312)
Diaminobutyryl-citryl-ethanolamine + 2-Oxoglutarate + ATP <=> alpha-Ketoglutaryl-diaminobutyryl-citryl-ethanolamine + Diphosphate + AMP (R13579)
alpha-Ketoglutaryl-diaminobutyryl-citryl-ethanolamine + 2-Oxoglutarate + ATP <=> Achromobactin + Diphosphate + AMP (R13580)
Diaminobutyryl-citryl-ethanolamine + 2-Oxoglutarate + ATP <=> Diaminobutyryl-citryl-ethanolamino-alpha-ketoglutarate + Diphosphate + AMP (R13581)
Diaminobutyryl-citryl-ethanolamino-alpha-ketoglutarate + 2-Oxoglutarate + ATP <=> Achromobactin + Diphosphate + AMP (R13582)

## Pathways
Biosynthesis of various siderophores (map00975)
Metabolic pathways (map01100)
Biosynthesis of secondary metabolites (map01110)

## Modules
Staphyloferrin B biosynthesis, L-serine => staphyloferrin B (M00875)
Achromobactin biosynthesis, serine + citrate => achromobactin (M01058)

## Functional classification
Enzymes > 6. Ligases > 6.3  Forming carbon-nitrogen bonds > 6.3.2  Acid-D-amino-acid ligases (peptide synthases) > 6.3.2.56  staphyloferrin B synthase

## Cross-references
COG: COG4264

## References
Dale SE et al. Role of siderophore biosynthesis in virulence of Staphylococcus aureus: identification and characterization of genes involved in production of a siderophore. Infect Immun 72:29-37 (2004) doi:10.1128/IAI.72.1.29-37.2004
Cheung J et al. Molecular characterization of staphyloferrin B biosynthesis in Staphylococcus aureus. Mol Microbiol 74:594-608 (2009) doi:10.1111/j.1365-2958.2009.06880.x
Berti AD and Thomas MG. Analysis of achromobactin biosynthesis by Pseudomonas syringae pv. syringae  B728a. J Bacteriol 191:4594-604 (2009) doi:10.1128/JB.00457-09
